Pathway: lipid IV(A) biosynthesis
Organism: Bdellovibrio bacteriovorus (strain ATCC 15356 / DSM 50701 / NCIMB 9529 / HD100)

Class: Glycolipid biosynthesis

Sub-pathway: lipid IV(A) from (3R)-3-hydroxytetradecanoyl-[acyl-carrier-protein] and UDP-N-acetyl-alpha-D-glucosamine
Step 2 of 6: UDP-3-O-acyl-N-acetylglucosamine deacetylase, gene lpxC (Bd2484), UniProt Q6MKC0, EC 3.5.1.108
  a UDP-3-O-[(3R)-3-hydroxyacyl]-N-acetyl-alpha-D-glucosamine + H2O = a UDP-3-O-[(3R)-3-hydroxyacyl]-alpha-D-glucosamine + acetate [RHEA:67816]
  Cofactors: Zn(2+)
  Function: Catalyzes the hydrolysis of UDP-3-O-myristoyl-N-acetylglucosamine to form UDP-3-O-myristoylglucosamine and acetate, the committed step in lipid A biosynthesis.
  Evidence for the pathway: by sequence model
Step 6 of 6: Tetraacyldisaccharide 4'-kinase, gene lpxK (Bd1499), UniProt Q6MMX4, EC 2.7.1.130
  a lipid A disaccharide + ATP = a lipid IVA + ADP + H(+) [RHEA:67840]
  Function: Transfers the gamma-phosphate of ATP to the 4'-position of a tetraacyldisaccharide 1-phosphate intermediate (termed DS-1-P) to form tetraacyldisaccharide 1,4'-bis-phosphate (lipid IVA).
  Evidence for the pathway: by sequence model
